MC5R-MRAP2 complex
Homo sapiens, CORUM

MRAP and MRAP2 can interact with all 5 melanocortin receptors (MCRs). This interaction results in MC2R surface expression and signaling. In contrast, MRAP and MRAP2 can reduce MC1R, MC3R, MC4R, and MC5R responsiveness to [Nle4,D-Phe7]alpha-melanocyte-stimulating hormone (NDP-MSH) (PMID: 19329486).

Functions: G protein-coupled receptor signaling pathway
Cell line: CHO cells
Purification: coimmunoprecipitation
Reference: PMID 19329486

Subunits (2):
- MC5R (melanocortin 5 receptor): Melanocortin receptor 5
- MRAP2 (melanocortin 2 receptor accessory protein 2): Melanocortin-2 receptor accessory protein 2
